iLJ478: Alternate Carbon Metabolism
Organism: Thermotoga maritima MSB8
10 reactions and 13 genes.

reaction | equation | compartment | EC | gene rule | PMID
Alcohol dehydrogenase (glycerol) | D-Glyceraldehyde + H+ + NADH ⇌ Glycerol + NAD+ | cytosol | 1.1.1.72, 1.1.1.21 | TM0111 and TM0920 | -
Glycerol dehydrogenase | Glycerol + NAD+ ⇌ Dihydroxyacetone + H+ + NADH | cytosol | 1.1.1.6 | gldA [TM0423] | -
Glycerol kinase | ATP + Glycerol → ADP + Glycerol 3-phosphate + H+ | cytosol | 2.7.1.30 | TM0952 or TM1430 | -
Glycerol 3 phosphate dehydrogenase  NAD | Dihydroxyacetone phosphate + H+ + NADH ⇌ Glycerol 3-phosphate + NAD+ | cytosol | 1.1.1.8, 1.1.1.94 | TM1432 or gpsA [TM0378] | -
Alkaline phosphatase | Dihydroxyacetone phosphate + H2O → Dihydroxyacetone + Phosphate | cytosol | 3.1.3.2, 3.1.3.1 | TM0156 | -
Hexokinase (D-mannose:ATP) | ATP + D-Mannose → ADP + H+ + D-Mannose 6-phosphate | cytosol | 2.7.1.1, 2.7.1.7 | - | -
Mannose-6-phosphate isomerase | D-Mannose 6-phosphate ⇌ D-Fructose 6-phosphate | cytosol | 5.3.1.8 | TM0736 | -
B-galactosidase | H2O + Lactose → D-Galactose + D-Glucose | cytosol | 3.2.1.23, 3.2.1.108 | TM1195 or TM1193 | -
Alpha glucosidase | H2O + Maltose → 2 D-Glucose | cytosol | 3.2.1.20 | TM1834 | -
Xylulokinase | ATP + D-Xylulose → ADP + H+ + D-Xylulose 5-phosphate | cytosol | 2.7.1.17 | TM0116 | -